One subsystem of iEK1008, a genome-scale metabolic model of Mycobacterium tuberculosis H37Rv: 27 reactions and 28 genes.

1. L-alanine dehydrogenase, EC 1.4.1.1
   L-Alanine + H2O + NAD+ => H+ + NADH + Ammonium + Pyruvate  (cytosol)
   Genes: ald

2. Glutamate racemase, EC 5.1.1.3
   D-Glutamate <=> L-Glutamate  (cytosol)
   Genes: murI

3. Aspartate transaminase, EC 2.6.1.1
   2-Oxoglutarate + L-Aspartate <=> L-Glutamate + Oxaloacetate  (cytosol)
   Genes: aspC

4. Glutamine-fructose-6-phosphate transaminase, EC 2.6.1.16
   D-Fructose 6-phosphate + L-Glutamine <=> D-Glucosamine 6-phosphate + L-Glutamate  (cytosol)
   Genes: glmS

5. Glutamine synthetase, EC 6.3.1.2
   ATP + L-Glutamate + Ammonium => ADP + L-Glutamine + H+ + Phosphate  (cytosol)
   Genes: glnA1 or glnA2 or glnA3 or glnA4

6. Asparagine synthase (glutamine-hydrolysing), EC 6.3.5.4
   L-Aspartate + ATP + L-Glutamine + H2O => AMP + L-Asparagine + L-Glutamate + H+ + Diphosphate  (cytosol)
   Genes: asnB

7. L-asparaginase, EC 3.5.1.38, 3.5.5.4, 3.5.1.1
   L-Asparagine + H2O => L-Aspartate + Ammonium  (cytosol)
   Genes: ansA

8. Argininosuccinate synthase, EC 6.3.4.5
   L-Aspartate + ATP + L-Citrulline => AMP + N(omega)-(L-Arginino)succinate + H+ + Diphosphate  (cytosol)
   Genes: argG

9. Argininosuccinate lyase, EC 4.3.2.1
   N(omega)-(L-Arginino)succinate => L-Arginine + Fumarate  (cytosol)
   Genes: argH

10. Arginine decarboxylase, EC 4.1.1.19
   L-Arginine + H+ => Agmatine + CO2  (cytosol)
   Genes: Rv2531c

11. Agmatinase, EC 3.5.3.11
   Agmatine + H2O => Putrescine + Urea  (cytosol)

12. L-aspartate oxidase, EC 1.5.99
   L-Aspartate + Fumarate => H+ + Iminoaspartate + Succinate  (cytosol)
   Genes: nadB

13. Aspartate 1-decarboxylase, EC 4.1.1.15, 4.1.1.11
   L-Aspartate + H+ => Beta-Alanine + CO2  (cytosol)
   Genes: panD

14. L-aspartate oxidase, EC 1.4.3.16
   L-Aspartate + O2 => Hydrogen peroxide + H+ + Iminoaspartate  (cytosol)
   Genes: nadB

15. Gamma-glutamylcysteine synthetase, EC 6.3.2.2
   ATP + L-Cysteine + L-Glutamate => ADP + Gamma-L-Glutamyl-L-cysteine + H+ + Phosphate  (cytosol)
   Genes: gshA

16. Glutamate Decarboxylase, EC 4.1.1.15
   L-Glutamate + H+ => 4-Aminobutanoate + CO2  (cytosol)
   Genes: gadB

17. 4-aminobutyrate transaminase, EC 2.6.1.19
   4-Aminobutanoate + 2-Oxoglutarate => L-Glutamate + Succinic semialdehyde  (cytosol)
   Genes: gabT

18. Glutamate dehydrogenase  NAD, EC 1.4.1.3, 1.4.1.2, 1.4.1.4
   L-Glutamate + H2O + NAD+ <=> 2-Oxoglutarate + H+ + NADH + Ammonium  (cytosol)
   Genes: gdh

19. Glutamate synthase (NADPH), EC 1.4.1.13
   2-Oxoglutarate + L-Glutamine + H+ + NADPH => 2 L-Glutamate + NADP+  (cytosol)
   Genes: gltB and gltD

20. 5-Oxoproline amidohydrolase (ATP-hydrolysing) (ir), EC 3.5.2.9
   5-Oxoproline + ATP + 2 H2O <=> ADP + L-Glutamate + H+ + Phosphate  (cytosol)
   Genes: oplA

21. HOAS
   2-Oxoglutarate + Glyoxylate + 3 H+ => CO2 + 2-hydroxy-3-oxoadipate  (cytosol)
   Genes: Rv1248c

22. SR1
   2-hydroxy-3-oxoadipate => CO2 + 5-hydroxylevulinc acid  (cytosol)

23. Succinate-semialdehyde dehydrogenase (NAD), EC 1.2.1.16, 1.2.1.24
   H2O + NAD+ + Succinic semialdehyde => 2 H+ + NADH + Succinate  (cytosol)
   Genes: gabD1 and gabD2

24. Succinate-semialdehyde dehydrogenase (NADP), EC 1.2.1.79, 1.2.1.16
   H2O + NADP+ + Succinic semialdehyde => 2 H+ + NADPH + Succinate  (cytosol)
   Genes: gabD1 or gabD2

25. Nicotinate-mononucleotide adenylyltransferase, EC 6.3.5.1
   ATP + Deamino-NAD+ + L-Glutamine + H2O => AMP + L-Glutamate + H+ + NAD+ + Diphosphate  (cytosol)
   Genes: nadE

26. Glutathione oxidoreductase, EC 1.8.1.7
   Oxidized glutathione + H+ + NADPH <=> 2 Reduced glutathione + NADP+  (cytosol)
   Genes: mtr

27. 1-pyrroline-5-carboxylate dehydrogenase, EC 1.5.1.12, 1.2.1.88
   1-Pyrroline-5-carboxylate + 2 H2O + NAD+ => L-Glutamate + H+ + NADH  (cytosol)
   Genes: rocA

Genes: gabT, ald, Rv2531c, argH, argG, ansA, asnB, panD, nadB, aspC, murI, gltB, gltD, mtr, glmS, glnA1, glnA2, glnA3, glnA4, gshA, gadB, gdh, nadE, gabD1, gabD2, oplA, rocA, Rv1248c

Subsystem: Alanine, Aspartate, and Glutamate Metabolism